# bcp

Organism: Escherichia coli K-12 MG1655
Source: RegulonDB 14.5
Location: 2600478-2600948, forward strand
Promoter sequences: the transcription start is the capital letter

Genes in order:
1. bcp (b2480): thiol peroxidase

Transcription units:
- bcp, from promoter bcpp (sigma70), start -41 from bcp, sequence attgagcaagcgttcaaagccctatgtacagaactcaatgcacaaggcagtattaacgtcGtcaattattcccaacatgat. Unrated evidence.
